Possible Homo sapiens genes, matched automatically to the figure's text: LRP5, LRP6, TAB1, MKKS, APC, CTNNB1, SMURF1, SMURF2, RUNX2, DLX5, HDAC4, HDAC5

Caption: Pathways involved in human mesenchymal stem cells (MSCs) osteogenic differentiation. Wnt/β-catenin, bone morphogenetic protein (BMP) and transforming growth factor-beta (TGF-β) cascades are the main signaling pathways leading to MSCs osteogenic differentiation. Wnt/β-catenin induces MSCs osteogenic differentiation through β-catenin translocation into the nucleus, leading to the expression of target genes, including RUNX2. TGF-β and BMP through the binding with their respective receptors lead to the activation of Smad-dependent and -independent cascades. In TGF-β Smad-dependent signaling, Smad2/3 is phosphorylated upon ligand-receptor binding and interacts with Smad4, leading to its migration into nucleus. Here, this complex induces RUNX2 expression interacting with CBP and P300 co-activators. Smad2/3 without Smad4 interaction, forms a complex with HDAC4/5, blocking RUNX2 expression. Unphosphorylated Smad2/3 is degraded by ubiquitination. In BMP Smad-dependent pathway, BMPs receptors of type I and II (BMPR-I and BMPR-II) are activated by their ligands and lead to Smad1/5/8 phosphorylation. These molecules form a complex with Smad4 and move into the nucleus, acting as transcriptional regulator of target genes, including RUNX2 and Osterix (OSX). Unphosphorylated Smad1/5/8 is degraded by ubiquitination. This Smad-dependent cascade also comprises Smad6/7 and Smurf1/2, which are negative regulators of this pathway. In Smad-independent cascade, TGF-β/BMP signaling pathways promote the maturation and proliferation of osteoblasts inducing DLX5, RUNX2 and OSX phosphorylation through a cascade that comprises TAK1-TAB complex, ERK and p38. This figure was made by using the BioRender online tool (www.biorender.com).
Paper: Regulatory mechanisms of circular RNAs during human mesenchymal stem cell osteogenic differentiation. Chiara Mazziotta, et al. Theranostics. 2024;14(1):143-158. PMC10750202, F2
Pathway figure: Regulatory mechanisms of circular RNAs during human mesenchymal stem cell osteogenic differentiation
